MNXR142621: Acyldihydroxyacetonephosphate reductase (yeast specific)

Reaction: 100 NADP(+) (MNXM5) + 1 Acyl sn glycerol 3 phosphate (MNXM728513) = 100 NADPH (MNXM738702) + 1 Acyl glycerone 3 phosphate (yeast specific) (MNXM91819)
Not balanced or not checked.
Compounds:
- NADP(+) (MNXM5; chebi:58349), C21H25N7O17P3, charge -3, SMILES NC(=O)C1=CC=C[N+]([C@@H]2O[C@H](COP(=O)([O-])OP(=O)([O-])OC[C@H]3O[C@@H](N4C=NC5=C4N=CN=C5N)[C@H](OP(=O)([O-])[O-])[C@@H]3O)[C@@H](O)[C@H]2O)=C1
- 1 Acyl sn glycerol 3 phosphate (MNXM728513; biggM:1ag3p_SC)
- NADPH (MNXM738702; chebi:57783), C21H26N7O17P3, charge -4, SMILES NC(=O)C1=CN([C@@H]2O[C@H](COP(=O)([O-])OP(=O)([O-])OC[C@H]3O[C@@H](N4C=NC5=C4N=CN=C5N)[C@H](OP(=O)([O-])[O-])[C@@H]3O)[C@@H](O)[C@H]2O)C=CC1
- 1 Acyl glycerone 3 phosphate (yeast specific) (MNXM91819; biggM:1agly3p_SC)

The same reaction in each source database:
- BiGG ADHAPR_SC (Acyldihydroxyacetonephosphate reductase (yeast specific)): Nicotinamide adenine dinucleotide phosphate + 0.01 1 Acyl sn glycerol 3 phosphate C1920H3622O700P100 = H+ + Nicotinamide adenine dinucleotide phosphate - reduced + 0.01 1 Acyl glycerone 3 phosphate  yeast specific C1920H3422O700P100
